Neurotransmitter transport
Organism: Homo sapiens
Source: UniProt keyword, keyword

Members (37):
CPLX1, CPLX2, CPLX3, CPLX4, ICA1, RIMS1, RIMS3, RIMS4, SLC17A6, SLC17A7, SLC17A8, SLC18A1, SLC18A2, SLC18A3, SLC32A1, SLC6A1, SLC6A11, SLC6A12, SLC6A13, SLC6A15, SLC6A16, SLC6A17, SLC6A18, SLC6A2, SLC6A3, SLC6A4, SLC6A5, SLC6A6, SLC6A7, SLC6A9, STX1A, STX1B, STX3, STX4, SV2A, SV2B, SV2C